Organism: Blochmanniella floridana

Sub-pathway: menaquinol from 1,4-dihydroxy-2-naphthoate
Step 2 of 2: Ubiquinone/menaquinone biosynthesis C-methyltransferase UbiE, gene ubiE (Bfl622), UniProt Q7VRJ1, EC 2.1.1.163, 2.1.1.201
  a 2-demethylmenaquinol + S-adenosyl-L-methionine = a menaquinol + S-adenosyl-L-homocysteine + H(+) [RHEA:42640]
  a 2-methoxy-6-(all-trans-polyprenyl)benzene-1,4-diol + S-adenosyl-L-methionine = a 5-methoxy-2-methyl-3-(all-trans-polyprenyl)benzene-1,4-diol + S-adenosyl-L-homocysteine + H(+) [RHEA:28286]
  Evidence for the pathway: by sequence model

Pathway: menaquinone biosynthesis (quinol/quinone metabolism) in Blochmanniella floridana.
